Hypotaurine
KEGG compound C00519
Also called: 2-Aminoethanesulfinic acid

[Properties]
Formula: C2H7NO2S
Exact mass: 109.0198
Mol weight: 109.15

[Reactions]
3-Sulfino-L-alanine <=> Hypotaurine + CO2 (R02466, EC 4.1.1.15, 4.1.1.29)
Cysteamine + Oxygen <=> Hypotaurine (R02467, EC 1.13.11.19)
Hypotaurine + NADPH + H+ + Oxygen <=> Taurine + NADP+ + H2O (R12959, EC 1.8.1.-)

[Pathways]
Taurine and hypotaurine metabolism (map00430)
Metabolic pathways (map01100)

[Cross-references]
CAS: 300-84-5
PubChem: 3802
ChEBI: 16668
J-GLOBAL: J11.604A
